Left side:
- a 3-O-{beta-D-galactosyl-(1->3)-[N-acetyl-beta-D-glucosaminyl-(1->6)]-N-acetyl-alpha-D-galactosaminyl}-L-threonyl-[protein]: GENERIC:14420; reactive part O(3)-{beta-D-galactosyl-(1->3)-[N-acetyl-beta-D-glucosaminyl-(1->6)]-N-acetyl-alpha-D-galactosaminyl}-L-threonine residue (CHEBI:139607)
- UDP-alpha-D-galactose [UDP-α-D-galactose(2−)]: CHEBI:66914; formula C15H22N2O17P2, charge -2; SMILES O=c1ccn([C@@H]2O[C@H](COP(=O)([O-])OP(=O)([O-])O[C@H]3O[C@H](CO)[C@H](O)[C@H](O)[C@H]3O)[C@@H](O)[C@H]2O)c(=O)[nH]1
Right side:
- a 3-O-{beta-D-Gal-(1->4)-beta-D-GlcNAc-(1->6)-[beta-D-Gal-(1->3)]-alpha-D-GalNAc}-L-threonyl-[protein]: GENERIC:19815; reactive part a 3-O-{beta-D-Gal-(1->4)-beta-D-GlcNAc-(1->6)-[beta-D-Gal-(1->3)]-alpha-D-GalNAc}-L-threonine residue (CHEBI:232080)
- UDP [UDP(3−)]: CHEBI:58223; formula C9H11N2O12P2, charge -3; SMILES O=c1ccn([C@@H]2O[C@H](COP(=O)([O-])OP(=O)([O-])[O-])[C@@H](O)[C@H]2O)c(=O)[nH]1
- H(+) [hydron]: CHEBI:15378; formula H, charge 1; SMILES [H+]
Reaction SMILES (left to right): *N[C@H](C(*)=O)[C@@H](C)O[C@H]1O[C@H](CO[C@]2([H])O[C@H](CO)[C@@H](O)[C@H](O)[C@H]2NC(C)=O)[C@H](O)[C@H](O[C@@H]2O[C@H](CO)[C@H](O)[C@H](O)[C@H]2O)[C@H]1NC(C)=O.O=C1C=CN([C@@H]2O[C@H](COP(=O)([O-])OP(=O)([O-])O[C@H]3O[C@H](CO)[C@H](O)[C@H](O)[C@H]3O)[C@@H](O)[C@H]2O)C(=O)N1>>*N[C@H](C(*)=O)[C@@H](C)O[C@H]1O[C@H](CO[C@@H]2O[C@H](CO)[C@@H](O[C@@H]3O[C@H](CO)[C@H](O)[C@H](O)[C@H]3O)[C@H](O)[C@H]2NC(C)=O)[C@H](O)[C@H](O[C@@H]2O[C@H](CO)[C@H](O)[C@H](O)[C@H]2O)[C@H]1NC(C)=O.O=C1C=CN([C@@H]2O[C@H](COP(=O)([O-])OP(=O)([O-])[O-])[C@@H](O)[C@H]2O)C(=O)N1.[H+]
Status: approved, chemically balanced.

Literature: PMID:12770766

These participants make up RHEA:82127: a 3-O-{beta-D-galactosyl-(1->3)-[N-acetyl-beta-D-glucosaminyl-(1->6)]-N-acetyl-alpha-D-galactosaminyl}-L-threonyl-[protein] + UDP-alpha-D-galactose = a 3-O-{beta-D-Gal-(1->4)-beta-D-GlcNAc-(1->6)-[beta-D-Gal-(1->3)]-alpha-D-GalNAc}-L-threonyl-[protein] + UDP + H(+)
Gene Ontology function: GO:0003831 beta-N-acetylglucosaminylglycopeptide beta-1,4-galactosyltransferase activity
Specific form of: an N-acetyl-beta-D-glucosaminyl derivative + UDP-alpha-D-galactose = a beta-D-galactosyl-(1->4)-N-acetyl-beta-D-glucosaminyl derivative + UDP + H(+) (RHEA:22932)
